Complex: GCP4-GCP5-GCP6 core complex
Species: Homo sapiens
Database: CORUM
Description: Gamma-TuRC-specific GCP4, GCP5 and GCP6 form a core complex resistant to treatment with high concentrations of KCl. The GCP4/5/6 sub-complex promotes the assembly of gamma-tubulin ring complexes.
Synonyms: GCP4/5/6 sub-complex; GCP4-5-6 core complex of gamma-TuRC; GCP4-5-6 sub-complex of gamma-tubulin ring complex; TUBGCP4-TUBGCP5-TUBGCP6 complex
Functions: cytoplasm; centrosome; microtubule nucleation
Cell line: HeLa cells
Purification: coimmunoprecipitation
Reference: PMID 32317396

Subunits (3):
- TUBGCP4 (tubulin gamma complex component 4): Gamma-tubulin complex component 4; 2 copies
- TUBGCP5 (tubulin gamma complex component 5): Gamma-tubulin complex component 5; 1 copies
- TUBGCP6 (tubulin gamma complex component 6): Gamma-tubulin complex component 6; 1 copies
